Organism: Mus musculus
Source: PhosphoSitePlus regulatory sites

Modified sites with a known effect (2):
- S14 phosphorylation: AGLDDTDsEDELPPG | function: protein degradation | note: IkB-alpha degradation | PMID 27339895
- Y33 phosphorylation: TTKDGWVyYANHTEE | domain WW | function: molecular association, regulation | process: apoptosis, induced | protein binding: ERK2 (induced); ERK1 (induced); ZFRA (induced); IkB-alpha (induced) | PMID 17567906; 27339895

Protein: Wwox (WW domain-containing oxidoreductase)
Protein type: Apoptosis; EC 1.1.1.-; Oxidoreductase; Tumor suppressor
UniProt: Q91WL8
